Relations of Homo sapiens UGT1A4 in Comparative Toxicogenomics Database, through Pathway Commons
This database curates links between chemicals and genes. Its gene-to-gene pairs are inferred by rule, often only because both genes are linked to the same chemical, so the cited papers may not show a direct effect.

UGT1A4 catalyses a step that follows the step catalysed by CYP1A1 [PMID 15310245, 15986396, 16167840, 17279779]; CYP1A2 [PMID 15310245, 15986396, 16167840, 17279779, 17909072, 20192249]; CYP1B1 [PMID 15310245, 15986396, 17279779]; CYP2A6 [PMID 10999944, 11259349, 11353760, 11805739, 12024803, 12487152 and 16 more]; CYP2B6 [PMID 12488541, 14570768, 16141602]; CYP2C19 [PMID 15310245, 15986396, 17279779]; CYP3A4 [PMID 19487251, 31299240]; SLC22A11 [PMID 12388633, 15843492]; SLC22A6 [PMID 12388633, 15843492]; SLC22A9 [PMID 12388633, 15843492]; SLCO1B1 [PMID 16534140, 31299240]; SLCO1B3 [PMID 16534140, 31299240].
UGT1A4 controls consumption of (-)-cotinine [PMID 12433823, 14570768, 16141602]; (25S)-5beta-spirostan-3beta-ol [PMID 15708967]; 1-Hydroxypyrene [PMID 15802387]; 20-HETE [PMID 15231852]; 4-(N-nitrosomethylamino)-1-(3-pyridyl)butan-1-one [PMID 14871856, 31307193]; 4-hydroxyphenytoin [PMID 15855726]; Afloqualone [PMID 15475412]; N'-Nitrosoanabasine [PMID 18238858]; N'-Nitrosoanatabine [PMID 18238858]; N'-Nitrosonornicotine [PMID 18238858]; N-hydroxy-PhIP [PMID 15310245, 15986396]; Nicotine [PMID 14570768, 16141602]; androsterone [PMID 15708967]; arachidonic acid [PMID 15231852]; betulin [PMID 30776358]; biphenyl-4-amine [PMID 15840509]; clozapine [PMID 15708967]; dibenzo[a,l]pyrene [PMID 21780761]; diclofenac [PMID 15843492]; farnesol [PMID 15320866]; flurbiprofen [PMID 15843492]; imipramine [PMID 9264550, 14570768, 15286053, 15708967, 25448279]; indometacin [PMID 15843492]; ketoprofen [PMID 15843492]; lamotrigine [PMID 17151188, 19845433].
UGT1A4 controls consumption of obeticholic acid [PMID 31299240]; sarpogrelate [PMID 23704698]; senecionine [PMID 20092275]; sulindac [PMID 15843492]; sulindac sulfone [PMID 15843492]; tamoxifen [PMID 15135306]; triclosan [PMID 30776358]; trifluoperazine [PMID 15135306, 15475412, 25393417, 25448279, 33290829]; ursodeoxycholic acid [PMID 31299240].
UGT1A4 has its expression controlled by NR1I3 [PMID 22761658].
UGT1A4 is affected by 2,3,7,8-tetrachlorodibenzodioxine [PMID 16155002, 18433817]; 3-methylcholanthrene [PMID 19118567]; Aroclor 1254 [PMID 17851650]; Hecogenin [PMID 17080401, 25448279, 33290829]; Licochalcone A [PMID 26875642]; N-Nitrosopyrrolidine [PMID 32234424]; Nor-9-carboxy-delta9-THC [PMID 30521419]; Omeprazole [PMID 19118567]; amentoflavone [PMID 29470958]; benzo[a]pyrene [PMID 17065433, 30439556, 32234424]; beta-naphthoflavone [PMID 19118567]; biphenyl-4-amine; bisphenol A [PMID 24214726]; butyric acid [PMID 30439556]; finasteride [PMID 25448279]; lipopolysaccharide [PMID 22777745]; methotrexate [PMID 20854796]; obeticholic acid [PMID 27939613]; phenobarbital [PMID 19845433]; pirinixic acid [PMID 17151188, 19845433]; pregnenolone 16alpha-carbonitrile [PMID 16155002, 19845433]; triclocarban [PMID 22761658]; trifluoperazine [PMID 15475412, 26875642]; troglitazone [PMID 19631733]; usnic acid [PMID 21953288, 22777745].
UGT1A4 is affected by valproic acid [PMID 29154799, 29501571]; zinc molecular entity [PMID 24035972].